# Codeinone
KEGG compound C06171
Also called: (5alpha)-7,8-Didehydro-4,5-epoxy-3-methoxy-17-methylmorphinan-6-one

[Properties]
Formula: C18H19NO3
Exact mass: 297.1365
Mol weight: 297.35

[Reactions]
Codeine + NADP+ <=> Codeinone + NADPH + H+ (R05124, EC 1.1.1.247)
Codeinone <=> Neopinone (R05125, EC 5.3.3.24)

[Pathways]
Isoquinoline alkaloid biosynthesis (map00950)
Biosynthesis of alkaloids derived from shikimate pathway (map01063)
Metabolic pathways (map01100)
Biosynthesis of secondary metabolites (map01110)

[Classification]
Phytochemical compounds > Alkaloids > Alkaloids derived from tyrosine > Isoquinoline alkaloids

[Cross-references]
CAS: 467-13-0
PubChem: 8422
ChEBI: 18399
KNApSAcK: C00027603
J-GLOBAL: J11.325E
